MNXR198208: UDP-glucose:delphinidin 3-O-(6''-O-malonyl)-beta-D-glucoside 3'-O-glucosyltransferase

Reaction: UDP (MNXM1102128) + ternatin C5 (MNXM1371482) + 2 H(+) (MNXM1) = UDP-alpha-D-glucose (MNXM1364019) + delphinidin 3-O-(6''-O-malonyl)-beta-D-glucoside-3'-O-beta-D-glucoside (MNXM1368815)
Mass and charge balanced.
Compounds:
- UDP (MNXM1102128; chebi:58223), C9H11N2O12P2, charge -3, SMILES O=C1C=CN([C@@H]2O[C@H](COP(=O)([O-])OP(=O)([O-])[O-])[C@@H](O)[C@H]2O)C(=O)N1
- ternatin C5 (MNXM1371482; metacycM:CPD-7864), C36H40O25, charge -2, SMILES O=C([O-])CC(=O)OC[C@H]1O[C@@H](OC2=CC3=C([O-])C=C([O-])C=C3[O+]=C2C2=CC(O[C@@H]3O[C@H](CO)[C@@H](O)[C@H](O)[C@H]3O)=C(O)C(O[C@H]3O[C@@H](CO)[C@H](O)[C@@H](O)[C@@H]3O)=C2)[C@H](O)[C@@H](O)[C@@H]1O
- H(+) (MNXM1; mnx:PROTON), H, charge 1, SMILES [H+]
- UDP-alpha-D-glucose (MNXM1364019; chebi:58885), C15H22N2O17P2, charge -2, SMILES O=C1C=CN([C@@H]2O[C@H](COP(=O)([O-])OP(=O)([O-])O[C@H]3O[C@H](CO)[C@@H](O)[C@H](O)[C@H]3O)[C@@H](O)[C@H]2O)C(=O)N1
- delphinidin 3-O-(6''-O-malonyl)-beta-D-glucoside-3'-O-beta-D-glucoside (MNXM1368815; chebi:58913), C30H31O20, charge -1, SMILES O=C([O-])CC(=O)OC[C@H]1O[C@@H](OC2=CC3=C([O-])C=C(O)C=C3[O+]=C2C2=CC(O)=C(O)C(O[C@@H]3O[C@H](CO)[C@@H](O)[C@H](O)[C@H]3O)=C2)[C@H](O)[C@@H](O)[C@@H]1O

The same reaction in each source database:
- MetaCyc RXN-8209 (UDP-glucose:delphinidin 3-O-(6''-O-malonyl)-beta-D-glucoside 3'-O-glucosyltransferase): UDP-alpha-D-glucose + delphinidin-3-O-(6''-O-malonyl)-beta-glucoside-3'-O-beta-glucoside => ternatin C5 + UDP + H+
